MNXR193525: reaction in the MetaNetX namespace

Reaction: UDP (MNXM1102128) + beta-D-Glc-(1->2)-beta-D-Fuc3NAc-(1->6)-alpha-D-Glc-(1->4)-alpha-D-GalNAc-(1->3)-alpha-D-GlcNAc-PP-undecaprenol (MNXM1132576) + H(+) (MNXM1) = beta-D-FucNAc-(1->6)-alpha-D-Glc-(1->4)-alpha-D-GalNAc-(1->3)-alpha-D-GlcNAc-PP-undecaprenol (MNXM1132575) + UDP-alpha-D-glucose (MNXM1364019)
Mass and charge balanced.
Compounds:
- UDP (MNXM1102128; chebi:58223), C9H11N2O12P2, charge -3, SMILES O=C1C=CN([C@@H]2O[C@H](COP(=O)([O-])OP(=O)([O-])[O-])[C@@H](O)[C@H]2O)C(=O)N1
- beta-D-Glc-(1->2)-beta-D-Fuc3NAc-(1->6)-alpha-D-Glc-(1->4)-alpha-D-GalNAc-(1->3)-alpha-D-GlcNAc-PP-undecaprenol (MNXM1132576; metacycM:CPD-23842), C91H149N3O31P2, charge -2, SMILES CC(=O)N[C@H]1[C@@H](O[C@H]2[C@H](O)[C@@H](CO)O[C@H](OP(=O)([O-])OP(=O)([O-])OC/C=C(/C)CC/C=C(/C)CC/C=C(/C)CC/C=C(/C)CC/C=C(/C)CC/C=C(/C)CC/C=C(/C)CC/C=C(/C)CC/C=C(/C)CC/C=C(/C)CCC=C(C)C)[C@@H]2NC(C)=O)O[C@H](CO)[C@H](O[C@H]2O[C@H](CO[C@@H]3O[C@H](C)[C@H](O)[C@H](NC(C)=O)[C@H]3O[C@@H]3O[C@H](CO)[C@@H](O)[C@H](O)[C@H]3O)[C@@H](O)[C@H](O)[C@H]2O)[C@@H]1O
- H(+) (MNXM1; mnx:PROTON), H, charge 1, SMILES [H+]
- beta-D-FucNAc-(1->6)-alpha-D-Glc-(1->4)-alpha-D-GalNAc-(1->3)-alpha-D-GlcNAc-PP-undecaprenol (MNXM1132575; metacycM:CPD-23841), C85H139N3O26P2, charge -2, SMILES CC(=O)N[C@H]1[C@@H](O)[C@@H](C)O[C@@H](OC[C@H]2O[C@H](O[C@@H]3[C@H](O)[C@@H](NC(C)=O)[C@@H](O[C@H]4[C@H](O)[C@@H](CO)O[C@H](OP(=O)([O-])OP(=O)([O-])OC/C=C(/C)CC/C=C(/C)CC/C=C(/C)CC/C=C(/C)CC/C=C(/C)CC/C=C(/C)CC/C=C(/C)CC/C=C(/C)CC/C=C(/C)CC/C=C(/C)CCC=C(C)C)[C@@H]4NC(C)=O)O[C@@H]3CO)[C@H](O)[C@@H](O)[C@@H]2O)[C@@H]1O
- UDP-alpha-D-glucose (MNXM1364019; chebi:58885), C15H22N2O17P2, charge -2, SMILES O=C1C=CN([C@@H]2O[C@H](COP(=O)([O-])OP(=O)([O-])O[C@H]3O[C@H](CO)[C@@H](O)[C@H](O)[C@H]3O)[C@@H](O)[C@H]2O)C(=O)N1
EC numbers: 2.4.1

The same reaction in each source database:
- MetaCyc RXN-21916: UDP-alpha-D-glucose + beta-D-FucNAc-(1->6)-alpha-D-Glc-(1->4)-alpha-D-GalNAc-(1->3)-alpha-D-GlcNAc-PP-undecaprenol => UDP + beta-D-Glc-(1->2)-beta-D-Fuc3NAc-(1->6)-alpha-D-Glc-(1->4)-alpha-D-GalNAc-(1->3)-alpha-D-GlcNAc-PP-undecaprenol + H+
